# hsa-miR-125b-5p

Organism: Homo sapiens
Source: DIANA-TarBase

Experimentally supported targets (260):
LYPLA1, BIRC6, GGCX, PKD1, SLC35A4, SEC23B, DSTYK, ASPHD1, WARS1, MBTPS1, NRIP1, VEGFA, ARID1A, NSL1, STARD7, FNDC3B, EVC, JUN, TPCN2, TNFSF15, RPS28, LAMP1, TNPO2, GFPT1, COX7A2L,
CAMSAP2, CNST, CA12, ATP5F1A, FBXO28, NXPE3, STX3, HEG1, ECPAS, USP34, RIT1, IKZF4, NUP133, AHNAK, NHSL3, BTN3A3, ZNF483, MANEA, LSM4, CAMSAP3, CARM1, EIF6, KHNYN, IST1, NME2,
PTPN14, TP53INP1, SLFN13, MYLK, SORT1, AMFR, DGKD, PTPRD, KMT5C, NUP205, STC2, DNTTIP2, VPS13A, RASL10B, GDNF, STK35, PIKFYVE, SPARC, VPS13C, ANPEP, PCSK7, SEMA4C, PRRX1, AKAP1, PPP4R3A,
RAB2A, TET3, ULBP1, PDS5A, AGPS, BAZ2A, SMARCA5, DUSP6, SACS, NCOA3, OGT, PPARA, ZNF714, COBL, GTF2IRD1, AMD1, CD59, FCHO2, SOD2, ATXN1, EIF5, SPTAN1, CHD8, SH2B1, UGCG,
SGPL1, PRKAR1A, EIF1B, TPR, BMPER, USP36, NFE2L2, YTHDF3, RPP14, CREB3L2, DSG2, SLF2, MAZ, PSMB1, PALM2AKAP2, COG3, RBM39, PLA2G4F, KIDINS220, ARID3A, MLEC, WNK1, DGKB, GPRIN1, PRKCA,
CDH13, PPP1R37, GPSM2, MBOAT2, TSPAN14, YTHDF2, FAM199X, PLAGL2, RUFY3, UCHL3, PPL, JARID2, RSPH3, TCEAL8, MKNK2, PDZD11, GCSAM, PDGFD, MOB1A, ZNF106, SENP1, EHD1, SEC61A2, ZNF792, TET2,
SGO2, MDFIC, SERPINE1, ARMCX2, UNC13B, BTG2, RTN4, RIPOR1, EIF5B, ZMYND8, PABPC4, PPP2R1B, ZDBF2, GPR107, ABL2, SFT2D1, FMNL3, ZC3H13, MOAP1, SLC6A6, NIPBL, FGD4, FNDC4, PWWP2A, HYCC2,
IL6ST, NRP1, WASF2, GTF3C3, XPO1, RASA2, SLC25A19, BTBD1, ALDH1A3, CAPRIN1, TMEM200A, RTL10, LEPROT, DLC1, STARD8, DDX5, SPAG9, CAPZA1, GTF3C5, PMAIP1, MED1, PSG7, PHC2, AURKB, TNFRSF1B,
LACTB, ADD1, UBE2W, ANKRD42, TEAD1, THBS1, PEA15, DYNC2H1, LMTK3, VWA5A, B4GALT1, CREB1, ELF2, SEC23IP, DIAPH1, SSR1, TXNIP, PSMG3, CNOT12, RAPGEF2, LRIF1, FGFR2, PER2, SRRM2, TUBGCP3,
YWHAG, TNRC6B, AREL1, SLFN5, MTR, MYL9, LOXL2, ATP1B1, ARID2, XYLT2, PCTP, ZBTB14, STRN, PPIF, AFDN, SZRD1, VPS36, RNF213, GTPBP2, ALPK3, NSUN3, DICER1, CSDE1, H4C5, DNAJB5,
EPS15, MORF4L2, DOCK11, MARCHF7, ATP2A2, SEC24B, LRIG1, RAB11A, RPS12, SLC25A12
